trans-4-hydroxy-L-proline degradation II

Source: MetaCyc pathway diagram

Identifier: PWY-5159

Processes:
1. Hyp <=> cis-4-hydroxy-D-proline
   catalysed by: LhpA (inhibited by pyrrole-2-carboxylate); LhpA (inhibited by 2,2'-dipyridyl, pyrrole-2-carboxylate, copper sulfate, hydroxylamine, Zn2+, p-chloromercuribenzoate, Ag+, 3-pyrrolidinol, sarcosine, N-ethylmaleimide, o-phenanthroline, Hg2+, hydrazine, arsenate, semicarbazide, potassium cyanide, Cd2+, diethyldithiocarbamate, iodoacetate, atabrine)
2. O2 + cis-4-hydroxy-D-proline + A(H2) => 2 H2O + 1-pyrroline-4-hydroxy-2-carboxylate + A + H+
   catalysed by: D-hydroxyproline dehydrogenase (LhpB, LhpF, LhpE); LhpB (needs or is activated by Mn2+, Ca2+, Mg2+, FAD) (inhibited by atabrine, dicoumarol, azide, hydrogen cyanide, EDTA, antimycin A)
3. 1-pyrroline-4-hydroxy-2-carboxylate + H+ + H2O => ammonium + 2,5-dioxopentanoate
   catalysed by: LhpC (inhibited by Ag+, 2-dehydro-3-deoxy-L-arabinonate, Hg2+, pyruvate, copper sulfate, p-mercuribenzoate)
4. 2,5-dioxopentanoate + NADP+ + H2O => 2 H+ + 2-oxoglutarate + NADPH
   catalysed by: α-ketoglutarate semialdehyde dehydrogenase; α-ketoglutarate semialdehyde dehydrogenase (D-glucarate-induced isozyme); LhpG
